CHD5: innate immunity interactions
Curated in InnateDB. Organism: Homo sapiens.

CHD5 interacts with EZH2 (physical association; CHD5 dna). chromatin immunoprecipitation assay, hepatocyte, hepatoma cell line, PMID 26517514
EZH2 interacts with CHD5 (physical association; CHD5 dna). chromatin immunoprecipitation assay, epithelial cell, liver cancer cell, PMID 26517514
KDM4A interacts with CHD5 (transcriptional regulation; CHD5 dna). chromatin immunoprecipitation array, epithelial cell, osteosarcoma cell line, PMID 23168260
ZNF219 interacts with CHD5 (physical association). anti tag coimmunoprecipitation, epithelial cell, embryonic kidney cell line, PMID 26186194